A compound

## Properties
* Formula: C16H13ClF3NO4
* Exact mass: 375.0485
* Mol weight: 375.7269

This compound is Haloxyfop methyl.
KEGG compound C11031
Also called: Haloxyfop methyl ester

## Cross-references
* CAS: 69806-40-2
* PubChem: 13214
* ChEBI: 5616
* NIKKAJI: J442.014D
